Left side:
- (3R)-hydroxy-(11Z,14Z,17Z,20Z,23Z)-hexacosapentaenoyl-CoA [(3R,11Z,14Z,17Z,20Z,23Z)-3-hydroxyhexacosapentaenoyl-CoA(4−)]: CHEBI:76466; formula C47H72N7O18P3S, charge -4; SMILES CC/C=C\C/C=C\C/C=C\C/C=C\C/C=C\CCCCCCC[C@@H](O)CC(=O)SCCNC(=O)CCNC(=O)[C@H](O)C(C)(C)COP(=O)([O-])OP(=O)([O-])OC[C@H]1O[C@@H](n2cnc3c(N)ncnc32)[C@H](O)[C@@H]1OP(=O)([O-])[O-]
Right side:
- (2E,11Z,14Z,17Z,20Z,23Z)-hexacosahexaenoyl-CoA [(2E,11Z,14Z,17Z,20Z,23Z)-hexacosahexaenoyl-CoA(4−)]: CHEBI:76467; formula C47H70N7O17P3S, charge -4; SMILES CC/C=C\C/C=C\C/C=C\C/C=C\C/C=C\CCCCCCC/C=C/C(=O)SCCNC(=O)CCNC(=O)[C@H](O)C(C)(C)COP(=O)([O-])OP(=O)([O-])OC[C@H]1O[C@@H](n2cnc3c(N)ncnc32)[C@H](O)[C@@H]1OP(=O)([O-])[O-]
- H2O [water]: CHEBI:15377; formula H2O, charge 0; SMILES O
Reaction SMILES (left to right): CC/C=C\C/C=C\C/C=C\C/C=C\C/C=C\CCCCCCC[C@@H](O)CC(=O)SCCNC(=O)CCNC(=O)[C@H](O)C(C)(C)COP(=O)([O-])OP(=O)([O-])OC[C@H]1O[C@@H](N2C=NC3=C2N=CN=C3N)[C@H](O)[C@@H]1OP(=O)([O-])[O-]>>CC/C=C\C/C=C\C/C=C\C/C=C\C/C=C\CCCCCCC/C=C/C(=O)SCCNC(=O)CCNC(=O)[C@H](O)C(C)(C)COP(=O)([O-])OP(=O)([O-])OC[C@H]1O[C@@H](N2C=NC3=C2N=CN=C3N)[C@H](O)[C@@H]1OP(=O)([O-])[O-].[H]O[H]
Status: approved, chemically balanced.

Literature: PMID:18554506

These participants make up RHEA:39487: (3R)-hydroxy-(11Z,14Z,17Z,20Z,23Z)-hexacosapentaenoyl-CoA = (2E,11Z,14Z,17Z,20Z,23Z)-hexacosahexaenoyl-CoA + H2O
Gene Ontology function: GO:0080023 (2E)-enoyl-CoA hydratase activity
Specific form of: a (3R)-3-hydroxyacyl-CoA = a (2E)-enoyl-CoA + H2O (RHEA:26526)
